Hemin
Ovis aries, Comparative Toxicogenomics Database, MeSH D006427

Hemin affects the folding of protein:
- PTGS1 (PMID 8648609)

Interactions in context:
- Hemin inhibits the reaction [N-(carboxyheptyl)maleimide affects the folding of PTGS1 protein] (PMID 8648609)
